Organism: Escherichia coli K-12 MG1655
EC: 1.13.11.24
General function: Involved in protein binding

Metabolites:
2-(3,4-dihydroxybenzoyloxy)-4,6-dihydroxybenzoate; CO; Hydrogen ion; Oxygen; Quercetin

References:
PMID 9278503, PMID 10493123, PMID 16738553

Protein: Protein yhhW (yhhW, b3439, UniProt P46852)